Pathway figure: Model for ethylene signal transduction in Arabidopsis
Paper: Mechanisms of signal transduction by ethylene: overlapping and non-overlapping signalling roles in a receptor family. Samina N. Shakeel, et al. AoB Plants. 2013;5:plt010. PMC3611092, F4
Text mining of the figure suggests these Homo sapiens genes: RTE1, AIR, AIRN, CELF3, MECR, CALCR, SLC31A1, CCDC174

Caption: Model for ethylene signal transduction in Arabidopsis. The current model for signalling through the CTR1-dependent pathway is shown. In the absence of ethylene, the ethylene receptors activate CTR1, which phosphorylates and inhibits EIN2. In the presence of ethylene, the receptors inactivate CTR1, potentially through propagation of conformational changes in the receptor–CTR1 protein complex. EIN2 becomes dephosphorylated, which results in proteolytic cleavage and release of the C-terminal domain of EIN2. The C-terminal domain of EIN2 translocates to the nucleus, resulting in activation of EIN3 and the transcriptional response to ethylene. Two potential alternative pathways for ethylene signalling are also depicted (indicated by ‘?’). A two-component signalling pathway, initiated by the subfamily 1 receptors and involving phosphotransfer proteins (AHPs) and response regulators (ARRs), may mediate a subset of the ethylene responses. RTE1 may also facilitate ETR1 kinase kinase kinases signal output through a CTR1-independent pathway. Circles indicate the active forms of proteins and rectangles the inactive forms. The thickness of arrows indicates the relative contributions to the ethylene response. Grey arrows indicate translocation from the cytosol to the nucleus of the indicated proteins.
